deglycosylation enzyme subunit DgpC
KEGG ortholog K26174
Symbol: dgpC

[Reactions catalysed]
Puerarin <=> Daidzein + 1,5-Anhydro-D-erythro-hex-1-en-3-ulose (R13053)

[Pathways]
Degradation of flavonoids (map00946)
